Basic mechanism of action of PPARa, PPARb(d) and PPARg and effects on gene expression (PW064772)

Organism: Homo sapiens
Category: Signaling

Description:
Peroxisome proliferators include hypolipidemic drugs, herbicides, leukotriene antagonists, and plasticizers; this term arises because they induce an increase in the size and number of peroxisomes. Peroxisomes are subcellular organelles found in plants and animals that contain enzymes for respiration and for cholesterol and lipid metabolism. The action of peroxisome proliferators is thought to be mediated via specific receptors, called PPARs, which belong to the steroid hormone receptor superfamily. PPARs affect the expression of target genes involved in cell proliferation, cell differentiation and in immune and inflammation responses. Three closely related subtypes (alpha, beta/delta, and gamma) have been identified. This gene encodes the subtype PPAR-alpha, which is a nuclear transcription factor. Multiple alternatively spliced transcript variants have been described for this gene, although the full-length nature of only two has been determined.

Proteins:
Peroxisome proliferator-activated receptor alpha (PPARA, Q07869); Retinoic acid receptor RXR-alpha (RXRA, P19793); Peroxisome proliferator-activated receptor gamma (PPARG, P37231)

Compounds and other labels in the diagram:
Adipocyte Differentiation, Glucose and Insulin Homeostasis, Macrophage Function; Adipose; Cyclooxygenases; Fatty Acid Metabolism, Lipid Homeostasis, Skin Proliferation; Fatty Acids; Intermediary Metabolism; Leukotrienes; Lipoxygenases; Macrophage; Other Cells; Peroxisome Proliferation, Fatty Acid Metabolism, Lipid Homeostasis, Hepatocarcinogenesis; Peroxisome proliferator-activated receptor response element (PPRE); Prostaglandins

References:
PMID 22247890, PMID 28669518, PMID 27930988, PMID 27926792